Pathway figure: Dietary supplementation of inulin alleviates metabolism disorders in gestational diabetes mellitus mice via RENT/AKT/IRS/GLUT4 pathway
Paper: Dietary supplementation of inulin alleviates metabolism disorders in gestational diabetes mellitus mice via RENT/AKT/IRS/GLUT4 pathway. Miao Miao, et al. Diabetol Metab Syndr. 2021;13:150. PMC8709963, F9
Possible Homo sapiens genes, matched automatically to the figure's text: PDHB, PGK1, PGM3, PDK2, IGFBP5, PFKL, RETN, PDK4, PRPS1, PHKA1, TG

Caption: Presumed mechanism by which inulin alleviated glucose and lipid metabolism disorders in gestational diabetes mellitus mice. The mechanism underlying improvement of glucose and lipid metabolism by inulin was to activate glucose transport through the translocation of GLUT4 which was mediated by insulin signaling pathway repairment due to decreased expression of RETN and enhanced phosphorylation of IRS and Akt in GDM mice. Finally, this signal leads to changes in downstream metabolic functions. GDM: Gestational diabetes mellitus; FBG: Fasting blood glucose; IR: Insulin resistance; AGEs: Advanced glycation end products; TG: Triglycerides; TC: Total cholesterol; LDL: Low-density lipoprotein; HDL: High-density lipoprotein; RETN: Resistin; IRS: Insulin receptor; Akt: Protein kinase B; ERK 1/2: Extracellular signal-regulated protein kinases 1 and 2; GLUT4: Glucose transporter isoform 4
